FMP30 (SGD:S000006024)
GO-CAM causal activity model. Organism: Saccharomyces cerevisiae S288C.

Annotated activities:
- FMP30 has D-type glycerophospholipase activity; part of phosphatidylinositol catabolic process (part of negative regulation of ubiquinone biosynthetic process) [PMID 42218121]
- FMP30 acts in N-acylethanolamine metabolic process [PMID 15878693]
- FMP30 acts in N-acylphosphatidylethanolamine metabolic process [PMID 15878693]
- FMP30 has zinc ion binding [PMID 30358795]
Other statements:
- FMP30 (located in mitochondrial inner membrane) [PMID 21306442]
- FMP30 (located in mitochondrion) [PMID 14576278]
- FMP30 (located in mitochondrion) [PMID 16823961]